Amiloride
organism not stated, Comparative Toxicogenomics Database, MeSH D000584

Amiloride results in decreased activity of protein:
- PLAU (PMID 14511379)
- SLC9A1 (PMID 12765964)

Interactions in context:
- Amiloride binds to and results in decreased activity of ASIC1 protein (PMID 19860742)
- Amiloride binds to and results in decreased activity of ASIC2 protein (PMID 19860742)
- Amiloride binds to and results in decreased activity of ASIC3 protein (PMID 19860742)
- Amiloride binds to and results in decreased activity of SLC9A1 protein (PMID 17356886)

Effects on cell and tissue processes:
- Amiloride results in increased apoptotic DNA fragmentation, in Ovary, Cell Line, Tumor (PMID 11776789)
- Amiloride results in increased apoptotic process, in Ovary, Cell Line, Tumor (PMID 11776789)
